Organism: Homo sapiens

Regulation collected from pathway and interaction resources:
1. PLK1 (Serine/threonine-protein kinase PLK1) acts on [this gene product] [HPRD, PhosphoPoint, SPIKE; PMID 11205743, 16189514]
2. Signalling regulators without a cited paper, each inhibits [this gene product]: SNCA [Wang]
3. YY1 (Transcriptional repressor protein YY1) induces transcription of [this gene product] [ENCODE-proximal, ORegAnno, DoRothEA confidence D; PMID 22951020]
4. Small molecules without a cited paper, each acts on [this gene product]: 11556711, 25183872, 387447 [CancerDrugsDB]
5. Binding partners, no direction known: POMP [HINT, IntAct, Lit-BM-17, SPIKE, Wang; PMID 17948026, 33961781, 17189198, 26186194]; PRPF19 [HINT, Lit-BM-17; PMID 15660529, 35271311]; PSMA1 [HINT, Macrophage, SPIKE, Wang; PMID 25599644, 26133119, 27342858, 27428775, 27493187, 27791164, 28292943, 28541292, 29167449, 29568061, 29636472, 30479383, 31283222, 31292253, 31473102, 32134919, 32783951, 33961781, 34045234, 34228444, 34548400, 34702852, 34711951, 35264557, 35477760, 35858375, 38097652, 38600324, 9419215, 16713569]; PSMA2 [HINT, Macrophage, SPIKE, Wang; PMID 12376572, 15887188, 33961781, 35271311, 9419215, 17145710]; PSMA3 [HINT, IntAct, Macrophage, SPIKE, Wang; PMID 25599644, 26133119, 27342858, 27428775, 27493187, 27791164, 28292943, 28541292, 29167449, 29636472, 30479383, 31283222, 31292253, 31473102, 32134919, 32783951, 33961781, 34045234, 34228444, 34548400, 34702852, 34711951, 35264557, 35477760, 35858375, 38097652, 38600324, 25416956, 9419215, 16713569]; PSMA4 [HINT, Macrophage, Wang; PMID 33961781, 35271311, 9419215]; PSMA5 [HINT, Macrophage, Wang; PMID 33961781, 35271311, 9419215]; PSMA6 [HINT, Macrophage, Wang; PMID 17948026, 33961781, 9419215]; PSMA7 [HINT, Macrophage, Wang; PMID 17948026, 33961781, 35271311, 9419215]; PSMB1 [HINT, HuRI, IntAct, Macrophage, Wang; PMID 25599644, 26133119, 27342858, 27428775, 27493187, 27791164, 28292943, 28541292, 29167449, 29636472, 30479383, 31283222, 31292253, 31473102, 32134919, 32783951, 33961781, 34045234, 34228444, 34548400, 34702852, 34711951, 35264557, 35271311, 35477760, 35858375, 38097652, 38600324, 32296183, 9419215]; PSMB10 [HINT, Macrophage, Wang; PMID 17948026, 29167449, 31283222, 33961781, 34045234, 34228444, 9419215]; PSMB2 [HINT, Macrophage, Wang; PMID 33961781, 35271311, 35858375, 9419215]; PSMB3 [HINT, Lit-BM-17, Macrophage, Wang; PMID 17948026, 33961781, 26186194, 9419215]; PSMB5 [HINT, IntAct, Lit-BM-17, Macrophage, SPIKE, Wang; PMID 17948026, 25599644, 33961781, 38600324, 26186194, 9419215]; PSMB6 [HINT, Macrophage, Wang; PMID 25599644, 26133119, 27342858, 27428775, 27493187, 27791164, 28292943, 28541292, 29636472, 30479383, 31292253, 31473102, 32134919, 32783951, 33961781, 34548400, 34702852, 34711951, 35264557, 35477760, 35858375, 38097652, 38600324, 9419215]; PSMB7 [HINT, IntAct, Lit-BM-17, Macrophage, SPIKE, Wang; PMID 17948026, 25599644, 26133119, 27342858, 27428775, 27493187, 27791164, 28541292, 29636472, 30479383, 31292253, 31473102, 32134919, 32783951, 33961781, 34548400, 34702852, 35477760, 35858375, 38097652, 38600324, 26186194, 9419215]; PSMB8 [HINT, Macrophage, Wang; PMID 17948026, 33961781, 9419215]; PSMB9 [HINT, Macrophage, Wang; PMID 29167449, 31283222, 33961781, 34045234, 34228444, 9419215]; PSMC1 [Macrophage, Wang; PMID 15653075, 9620878, 9741626]; PSMC2 [Macrophage, Wang; PMID 15653075, 9620878, 9741626]; PSMC3 [Macrophage, Wang; PMID 15653075, 9620878, 9741626]; PSMC4 [Macrophage, Wang; PMID 15653075, 9620878, 9741626]; PSMC5 [Macrophage, Wang; PMID 15653075, 9620878, 9741626]; PSMC6 [HINT, Macrophage, Wang; PMID 27342858, 33961781, 15653075, 9620878, 9741626]; PSMD1 [Macrophage, Wang; PMID 15653075, 9620878, 9741626]; PSMD11 [Macrophage, Wang; PMID 15653075, 9620878, 9741626]; PSMD13 [Macrophage, Wang; PMID 15653075, 9620878, 9741626]; PSMD2 [HINT, Macrophage, Wang; PMID 28539385, 35271311, 15653075, 9620878, 9741626]; PSMD3 [HINT, Macrophage, Wang; PMID 33961781, 35271311, 15653075, 9620878, 9741626]; PSMD4 [Macrophage, Wang; PMID 15653075, 9620878, 9741626]
6. Binding partners, no direction known: PSMD5 [Macrophage, Wang; PMID 15653075, 9620878, 9741626]; PSMD6 [Macrophage, Wang; PMID 15653075, 9620878, 9741626]; PSMD7 [Macrophage, Wang; PMID 15653075, 9620878, 9741626]; PSMD8 [Macrophage, Wang; PMID 15653075, 9620878, 9741626]; PSME1 [HINT, Macrophage, Wang; PMID 33961781, 35271311, 15653075]; PSME2 [Macrophage, Wang; PMID 15653075]; PSME4 [HINT, Wang; PMID 33961781, 35271311]; SMAD1 [BioGRID, HINT, HPRD, HuRI, IntAct, Lit-BM-17, SPIKE; PMID 11438941, 11571290, 12097147, 15231748, 32296183, 16189514]; UCHL5 [HINT, Wang; PMID 18922472, 19490896, 35271311]

Intercellular roles and location: intracellular

Target: PSMB4
Identifier: P28070
Protein name: Proteasome subunit beta type-4